# sphingosine N-acyltransferase
EC 2.3.1.24
Class: Transferases > Acyltransferases > Transferring groups other than aminoacyl groups
Systematic name: acyl-CoA:sphingosine N-acyltransferase
Also called: ceramide synthetase; sphingosine acyltransferase

## Reaction
acyl-CoA + sphingosine = CoA + a ceramide

## Reactions in KEGG
Acyl-CoA + Sphingosyl-phosphocholine <=> CoA + Sphingomyelin (R02543)
Acyl-CoA + Sphinganine <=> CoA + Dihydroceramide (R06517)
Acyl-CoA + Sphingosine <=> CoA + N-Acylsphingosine (R01496)

## Substrates
acyl-CoA; sphingosine

## Products
CoA; ceramide

## Pathways
Sphingolipid metabolism (map00600)

## Comment
Acts on sphingosine or its 2-epimer.

## History
EC 2.3.1.24 created 1972

## References
Sribney M. Enzymatic synthesis of ceramide. Biochim Biophys Acta 125:542-7 (1966) PMID:5973195
